MNXR157648: Galactolipid galactosyltransferase(16:1(9Z)/16:1(9Z))

Reaction: 1,2-Diacyl-sn-glycerol(20:5(5Z,8Z,11Z,14Z,17Z)/16:3(6Z,9Z,12Z)) (MNXM1091566) + Digalactosyl-diacylglycerol(n-C16 1) (MNXM147087) = 1,2-Diacyl-3-O-galactosyl-sn-glycerol(20:5(5Z,8Z,11Z,14Z,17Z)/16:3(6Z,9Z,12Z)) (MNXM1093380) + 1,2-Diacyl-3-beta-D-galactosyl-sn-glycerol (n-C16 1) (MNXM146469)
Not balanced or not checked.
Compounds:
- 1,2-Diacyl-sn-glycerol(20:5(5Z,8Z,11Z,14Z,17Z)/16:3(6Z,9Z,12Z)) (MNXM1091566; biggM:12dgr205n3163n4)
- Digalactosyl-diacylglycerol(n-C16 1) (MNXM147087; biggM:dgdg161)
- 1,2-Diacyl-3-O-galactosyl-sn-glycerol(20:5(5Z,8Z,11Z,14Z,17Z)/16:3(6Z,9Z,12Z)) (MNXM1093380; biggM:mgdg205n3163n4)
- 1,2-Diacyl-3-beta-D-galactosyl-sn-glycerol (n-C16 1) (MNXM146469; biggM:mgdg161)

The same reaction in each source database:
- BiGG GGGT_HDE_HDE_16_h (Galactolipid galactosyltransferase(16:1(9Z)/16:1(9Z))): Digalactosyl-diacylglycerol(n-C16 1) + 1,2-Diacyl-sn-glycerol(20:5(5Z,8Z,11Z,14Z,17Z)/16:3(6Z,9Z,12Z)) = 1,2-Diacyl-3-beta-D-galactosyl-sn-glycerol (n-C16 1) + 1,2-Diacyl-3-O-galactosyl-sn-glycerol(20:5(5Z,8Z,11Z,14Z,17Z)/16:3(6Z,9Z,12Z))
